MNXR193304: enoyl-[acyl-carrier-protein] reductase (NADH)

Reaction: NADH (MNXM10) + a (2E)-9-methyldec-2-enoyl-[acp] (MNXM1133938) + H(+) (MNXM1) = a 9-methyldecanoyl-[acyl-carrier protein] (MNXM1133939) + NAD(+) (MNXM8)
Mass and charge balanced.
Compounds:
- NADH (MNXM10; chebi:57945), C21H27N7O14P2, charge -2, SMILES NC(=O)C1=CN([C@@H]2O[C@H](COP(=O)([O-])OP(=O)([O-])OC[C@H]3O[C@@H](N4C=NC5=C4N=CN=C5N)[C@H](O)[C@@H]3O)[C@@H](O)[C@H]2O)C=CC1
- a (2E)-9-methyldec-2-enoyl-[acp] (MNXM1133938; metacycM:9-Methyl-Dec-2-enoyl-ACPs), C25H43N3O9PS*2, charge -1, SMILES [*]N[C@@H](COP(=O)([O-])OCC(C)(C)[C@@H](O)C(=O)NCCC(=O)NCCSC(=O)/C=C/CCCCCC(C)C)C([*])=O
- H(+) (MNXM1; mnx:PROTON), H, charge 1, SMILES [H+]
- a 9-methyldecanoyl-[acyl-carrier protein] (MNXM1133939; metacycM:9-Methyldecanoyl-ACPs), C25H45N3O9PS*2, charge -1, SMILES [*]N[C@@H](COP(=O)([O-])OCC(C)(C)[C@@H](O)C(=O)NCCC(=O)NCCSC(=O)CCCCCCCC(C)C)C([*])=O
- NAD(+) (MNXM8; chebi:57540), C21H26N7O14P2, charge -1, SMILES NC(=O)C1=CC=C[N+]([C@@H]2O[C@H](COP(=O)([O-])OP(=O)([O-])OC[C@H]3O[C@@H](N4C=NC5=C4N=CN=C5N)[C@H](O)[C@@H]3O)[C@@H](O)[C@H]2O)=C1
EC numbers: 1.3.1.9 (enoyl-[acyl-carrier-protein] reductase (NADH))

The same reaction in each source database:
- MetaCyc RXN-21657: a 9-methyldecanoyl-[acyl-carrier protein] + NAD+ <= a (2E)-9-methyldec-2-enoyl-[acp] + NADH + H+
